Rnf19b (MGI:MGI:1922484)
GO-CAM causal activity model. Organism: Mus musculus.

Annotated activities:
- Rnf19b acts causally upstream of or within natural killer cell mediated cytotoxicity [mutant phenotype: PMID 19915045]
- Rnf19b acts causally upstream of or within type II interferon production (occurs in natural killer cell) [mutant phenotype: PMID 19915045]
Other statements:
- Rnf19b (located in cytolytic granule (part of natural killer cell)) [direct assay: PMID 19915045]